An enzyme

[Reaction]
(R)-lactoyl-CoA = acryloyl-CoA + H2O

[Reactions in KEGG]
Lactoyl-CoA <=> Propenoyl-CoA + H2O (R02963)

[Substrates]
(R)-lactoyl-CoA

[Products]
acryloyl-CoA; H2O

[Pathways]
Propanoate metabolism (map00640)
Styrene degradation (map00643)
Metabolic pathways (map01100)
Microbial metabolism in diverse environments (map01120)

The enzyme described above: lactoyl-CoA dehydratase
EC 4.2.1.54
Class: Lyases > Carbon-oxygen lyases > Hydro-lyases
Systematic name: (R)-lactoyl-CoA hydro-lyase (acryloyl-CoA-forming)
Also called: lactoyl coenzyme A dehydratase; lactyl-coenzyme A dehydrase; lactyl CoA dehydratase; acrylyl coenzyme A hydratase; lactoyl-CoA hydro-lyase

[Comment]
A bacterial enzyme that is involved in propanoate fermentation (also known as the acrylate pathway).

[Orthologs]
lactoyl-CoA dehydratase subunit beta (lcdB, K20627)
lactoyl-CoA dehydratase subunit alpha (lcdA, K20626)

[History]
EC 4.2.1.54 created 1972, modified 2012

[References]
BALDWIN RL et al. LACTATE METABOLISM BY PEPTOSTREPTOCOCCUS ELSDENII: EVIDENCE FOR LACTYL COENZYME A DEHYDRASE. Biochim Biophys Acta 97:202-13 (1965) PMID:14292829
Schweiger G and Buckel W. On the dehydration of (R)-lactate in the fermentation of alanine to propionate by Clostridium propionicum. FEBS Lett 171:79-84 (1984) PMID:6586495
Kuchta RD and Abeles RH. Lactate reduction in Clostridium propionicum. Purification and properties of lactyl-CoA dehydratase. J Biol Chem 260:13181-9 (1985) PMID:4055736
Kuchta RD et al. Fe-S centers in lactyl-CoA dehydratase. Biochemistry 25:7301-7 (1986) PMID:3026450
Hofmeister AE and Buckel W. (R)-lactyl-CoA dehydratase from Clostridium propionicum. Stereochemistry of the dehydration of (R)-2-hydroxybutyryl-CoA to crotonyl-CoA. Eur J Biochem 206:547-52 (1992) PMID:1597194
